MATN1
Organism: Homo sapiens
Protein name: Matrilin-1

Receptors in cell-cell communication lists:
ITGA1 (Integrin alpha-1): listed by CellTalkDB, Cellinker (via LIANA), ConnectomeDB2025, EMBRACE (via LIANA), LIANA consensus, LRdb, NicheNet v2, OmniPath ligrecextra, Ramilowski 2015, connectomeDB2020, iTALK; secreted ligand; inferred from the human pair; literature supported; PMID 10196235
ITGB1 (Integrin beta-1): listed by Cellinker (via LIANA), ConnectomeDB2025, EMBRACE (via LIANA), LIANA consensus, LRdb, NicheNet v2, OmniPath ligrecextra, Ramilowski 2015, connectomeDB2020, iTALK; secreted ligand; inferred from the human pair; literature supported; PMID 10196235
PTPRD (Receptor-type tyrosine-protein phosphatase delta): listed by EMBRACE (via LIANA), LRdb, OmniPath ligrecextra, Ramilowski 2015, iTALK; putative
ACAN (Aggrecan core protein): listed by Cellinker (via LIANA)
COL2A1 (Collagen alpha-1(II) chain): listed by Cellinker (via LIANA)